# Triacylglycerol Degradation (SMP0012064, PW012926)

Organism: Arabidopsis thaliana
Category: Metabolite Pathway / Metabolic

## Reactions
1. triglyceride + Water => 1,2-diglyceride + Fatty Acid + Hydrogen Ion; catalysed by triacylglycerol lipase (SDP1); EC 3.1.1.3; in Plant-Type Vacuole
2. 1,2-diglyceride + Water => 2-acylglycerol + Hydrogen Ion + Fatty Acid; catalysed by diglyceride lipase (?); EC 3.1.1.34/3.1.1.79; in Cytosol
3. 2-acylglycerol => 1-monoglyceride; spontaneous; in Cytosol
4. 1-monoglyceride + Water => Glycerol + Hydrogen Ion + Fatty Acid; catalysed by acylhydrolase (DSEL); EC 3.1.1.23; in Cytosol
5. Glycerol + Adenosine triphosphate <=> Adenosine diphosphate + Hydrogen Ion + Glycerol 3-phosphate; catalysed by glycerol kinase (NHO1); EC 2.7.1.30; in Cytosol
6. Transport: Glycerol 3-phosphate [Cytosol] => Glycerol 3-phosphate [Mitochondrial Inner Membrane]; transporter: glycerol 3-phosphate transporter (?)
7. Glycerol 3-phosphate + an electron-transfer quinone => electron-transfer quinol + Glycerone phosphate; catalysed by glycerol-3-phosphate dehydrogenase (SDP6); EC 1.1.5.3; in Mitochondrial Inner Membrane

## Linked pathways
diacylglycerol and triacylglycerol biosynthesis via triglyceride

## Proteins
glycerol kinase (NHO1, Q9M8L4); acylhydrolase (DSEL, O49523); glycerol 3-phosphate transporter (?, Z0Z000); glycerol-3-phosphate dehydrogenase (SDP6, Q9SS48); diglyceride lipase (?, Z0Z000); triacylglycerol lipase (SDP1, Q9LZA6)

## Metabolites
1,2-diglyceride; 1-monoglyceride; 2-acylglycerol; Adenosine diphosphate; Adenosine triphosphate; Fatty Acid; Glycerol; Glycerol 3-phosphate; Glycerone phosphate; Hydrogen Ion; Water; an electron-transfer quinone; electron-transfer quinol; triglyceride

## Summary
In higher plants, the primary seed storage reserve is triacylglycerol rather than carbohydrates. Thus, triacylglycerol degradation is an important pathway from which plants obtain energy for growth. First, triacylglycerol lipase, an enzyme localized to the oil body (storage vacuole) membrane, catalyzes the conversion of a triglyceride into a 1,2-diglyceride. Second, the predicted enzyme diglyceride lipase (coloured orange in the image) is theorized to catalyze the conversion of a 1,2-diglyceride iinto a 2-acylglycerol. Third, a 2-acylglycerol is spontaneously converted into a 1-monoglyceride. Fourth, acylhydrolase catalyzes the conversion of a 1-monoglyceride into glycerol. Fifth, glycerol kinase catalyzes the conversion of glycerol into glycerol 3-phosphate. Sixth, glycerol-3-phosphate dehydrogenase (coloured dark green in the image), localized to the mitochondrial inner membrane, catalyzes the conversion of glycerol 3-phosphate into glycerone phosphate.

## References
PMID 22303259, PMID 21477884, PMID 14756771, PMID 12586344, PMID 16473965, PMID 11130714, PMID 27862469